Relations of Homo sapiens hydron in HumanCyc, through Pathway Commons
Pathway Commons derived these pairs by rule from the database's reactions. Any PMIDs belong to those reactions, and may not test the pair.

hydron is produced from (S)-NADPHX(4-); 2',3'-cyclic AMP(1-); GTP(4-); dihydrogenphosphate; diphosphoric acid; water.
hydron is used to produce hydrogen peroxide [PMID 11514595, 15972824, 18192505, 21072051, 22438257, 26308771 and 2 more].
hydron reacts with NAD(P)H; dioxygen [PMID 11514595, 15972824, 18192505, 21072051, 22438257, 26308771 and 2 more].